Utilization of amino sugars

Organism: Bacillus subtilis 168
Source: SubtiWiki functional category

Parent categories: Metabolism > Amino acid/ nitrogen metabolism > Utilization of nitrogen sources other than amino acids

Genes and their functions:
- frlB (BSU_32610): metabolism of aminoacylated fructose
   product: fructoselysine-6-P-glycosidase
   modification: phosphorylated on Arg-48 [PMID 22517742]
   localization: membrane associated [PMID 18763711]
- frlD (BSU_32570): metabolism of sugar amines
   product: fructosamine kinase
- frlM (BSU_32580): uptake of sugar amines
   product: fructosevaline ABC transporter (permease)
   localization: cell membrane [PMID 10092453]
- frlN (BSU_32590): uptake of sugar amines
   product: fructosevaline ABC transporter (permease)
   localization: cell membrane [PMID 10092453]
- frlO (BSU_32600): uptake of sugar amines
   product: fructosevaline ABC transporter (binding protein)
   reaction: binding of fructosevaline [PMID 41165420]
   localization: membrane associated (via frlM-frlN) [PMID 10092453, 18763711]
- frlP (BSU_32550): uptake of sugar amines
   product: fructosevaline ABC transporter (ATP-binding protein)
   reaction: ATP hydrolysis [PMID 41165420]
   modification: phosphorylated on Ser-3 [PMID 20509597]
   localization: membrane associated (via frlM-frlN) [PMID 10092453, 18763711]
- frlR (BSU_32560): regulation of utilization of sugar amines
   product: transcriptional regulator (GntR family)
   effectors: fructosevaline or a derived metabolite act as molecular inducer [PMID 41165420]
- gamA (BSU_02360): glucosamine utilization
   product: glucosamine-6-phosphate deaminase
   reaction: α-D-glucosamine 6-phosphate + H2O => β-D-fructose 6-phosphate + NH4+ (according to UniProt)
   kinetics: K(M): 3.0 mM [PMID 14343123]
- gamP (BSU_02350): glucosamine uptake and phosphorylation
   product: glucosamine-specific PTS, EIICBA
   EC: 2.7.1.69
   reaction: protein EIIA Npi-phospho-L-histidine + protein EIIB => protein EIIA + protein EIIB Npi-phospho-L-histidine/cysteine (according to UniProt)
   localization: membrane [PMID 18763711]
- gamR (BSU_02370): regulation of glucosamine utilization
   product: transcriptional regulator (GntR family)
   effectors: glucosamine-6-phosphate acts as molecular inducer that prevents GamR from binding to its operator sites in the promoter regions of the gamA-gamP and gamR-ybgB operons [PMID 24673833]
- murP (BSU_01680): N-acetyl muramic acid uptake and phosphorylation
   product: N-acetyl muramic acid PTS permease, EIIBC component
   EC: 2.7.1.69
   reaction: transport and concomitant phosphorylation of N-acetyl muramic acid
- murQ (BSU_01700): cell wall turnover
   product: N-acetyl-muramic acid-6P etherase
   reaction: H2O + N-acetyl-D-muramate 6-phosphate => (R)-lactate + N-acetyl-D-glucosamine 6-phosphate (according to UniProt)
   modification: phosphorylation on Ser-2 [PMID 17218307]
- murR (BSU_01690): regulation of muramic acid utilization
   product: transcriptional repressor
- nagA (BSU_35010): N-acetylglucosamine utilization
   product: N-acetylglucosamine-6-phosphate deacetylase
   EC: 3.5.1.25
   reaction: H2O + N-acetyl-D-glucosamine 6-phosphate => acetate + D-glucosamine 6-phosphate (according to UniProt)
   kinetics: K(M): 1.4 mM [PMID 14343123]
- nagB (BSU_35020): N-acetylglucosamine utilization
   product: glucosamine-6-phosphate deaminase
   reaction: α-D-glucosamine 6-phosphate + H2O => β-D-fructose 6-phosphate + NH4+ (according to UniProt)
- nagP (BSU_07700): N-acetylglucosamine uptake and phosphorylation
   product: N-acetylglucosamine-specific PTS, EIICB
   EC: 2.7.1.69
   localization: cell membrane [PMID 18763711]
- nagR (BSU_35030): regulator of the nagA-nagB-nagR operon
   product: transcriptional regulator (GntR family)
   reaction: transcription repression of nagP and of the putative nagA-nagB-nagR operon in the absence of N-acetylglycosamine [PMID 24673833, 20047956, 21602348], weak repression of yflG [PMID 16207374]
   effectors: N-acetylglucosamine-6-phosphate and glucosamine-6-phosphate act as the molecular inducers [PMID 25564531, 21602348, 20047956]
   kinetics: K(D) for N-acetylglucosamine-6-phosphate: 1 mM [PMID 20047956]
